Organism: Homo sapiens

Complexes listed under this subunit:
- [this subunit] x2 [PDB; PDB:1ncv]
- [this subunit] x2, ACKR1 x2 [PDB; PDB:8jps]

Subunit: CCL7